Rhot1 (MGI:MGI:1926078)
Organism: Mus musculus
Type: Gene Ontology causal activity model

Other statements:
- Rhot1 (located in mitochondrion (part of brain)) [high throughput direct assay: PMID 14651853]
- Rhot1 (located in mitochondrion (part of heart)) [high throughput direct assay: PMID 14651853]
- Rhot1 (located in mitochondrion (part of liver)) [high throughput direct assay: PMID 14651853]
- Rhot1 (located in mitochondrion (part of metanephros)) [high throughput direct assay: PMID 14651853]
- Rhot1 (located in mitochondrion) [high throughput direct assay: PMID 18614015]